L-methionine degradation III (MetaCyc pathway; reactions matched in BKMS-react)

- pyruvate decarboxylase (EC 4.1.1.1) [Arabidopsis thaliana PDC1, PDC2, PDC3, PDC4]; phenylpyruvate decarboxylase (EC 4.1.1.43) [Saccharomyces cerevisiae S288C ARO10, PDC1, PDC5, PDC6]; benzoylformate decarboxylase (EC 4.1.1.7); branched-chain-2-oxoacid decarboxylase (EC 4.1.1.72) [Saccharomyces cerevisiae S288C ARO10, PDC1, PDC5, PDC6, THI3]: 4-methylthio-2-oxobutanoate = beta-methiopropanal + CO2
   note: natural substrates
   ids: MetaCyc RXN-7704; BRENDA BS1456
- asparagine-oxo-acid transaminase (EC 2.6.1.14); glutamine-pyruvate transaminase (EC 2.6.1.15); tryptophan-phenylpyruvate transaminase (EC 2.6.1.28); branched-chain-amino-acid transaminase (EC 2.6.1.42) [Homo sapiens BCAT1, BCAT2; Mus musculus Bcat1, Bcat2; Saccharomyces cerevisiae S288C BAT1, BAT2; Escherichia coli K-12 ilvE; Arabidopsis thaliana BCAT1, BCAT2, BCAT3, BCAT5, BCAT6; Bacillus subtilis subsp. subtilis str. 168 ilvE, ilvK]; serine-pyruvate transaminase (EC 2.6.1.51) [Homo sapiens AGXT; Mus musculus Agxt; Arabidopsis thaliana AGT1]; aromatic-amino-acid transaminase (EC 2.6.1.57) [Saccharomyces cerevisiae S288C ARO8, ARO9; Escherichia coli K-12 tyrB]; phenylalanine(histidine) transaminase (EC 2.6.1.58); aromatic-amino-acid-glyoxylate transaminase (EC 2.6.1.60); glutamine-phenylpyruvate transaminase (EC 2.6.1.64) [Homo sapiens KYAT1; Mus musculus Kyat1]; methionine transaminase (EC 2.6.1.88) [Escherichia coli K-12 ybdL; Arabidopsis thaliana BCAT3, BCAT4, ISS1]: alpha-ketomethiobutyrate + L-phenylalanine = L-methionine + phenylpyruvate
   note: natural substrates
   ids: MetaCyc RXN-7708; SABIO-RK 11201; BRENDA BS353571
- alcohol dehydrogenase (EC 1.1.1.1) [Homo sapiens ADH1A, ADH1B, ADH1C, ADH6, ADH7, ADH5; Mus musculus Adh1, Adh7, Adh5; Saccharomyces cerevisiae S288C ADH1, ADH2, ADH3, ADH4, ADH5, SFA1; Escherichia coli K-12 yiaY, adhE, adhP, eutG, frmA; Arabidopsis thaliana ADH1, At1g22430, At1g22440, At1g32780, At1g64710, At4g22110, At5g24760, At5g42250, ADH2]: methionol + NAD+ = 3-(methylsulfanyl)propanal + NADH + H+
   note: natural substrates
   ids: MetaCyc RXN-7706
Gene names in square brackets are Swiss-Prot proteins with that EC number.